D-Hexose (cpd00548) in ModelSEED biochemistry

formula C6H12O6, charge 0, mass 180.0; SMILES OCC1OC(O)C(O)C(O)C1O; InChIKey WQZGKKKJIJFFOK-UHFFFAOYSA-N

Synonyms: Aldopyranoses; Hexose; a pyranose

KEGG C00738; MetaCyc Aldopyranoses

Consumed in:
- ATP + D-Hexose <=> ADP + H+ + D-Hexose 6-phosphate (rxn02042, EC 2.7.1.1)
- ITP + D-Hexose <=> H+ + IDP + D-Hexose 6-phosphate (rxn02043, EC 2.7.1.1)
- dATP + D-Hexose <=> H+ + dADP + D-Hexose 6-phosphate (rxn02044, EC 2.7.1.1)
- D-Hexose + Acyl phosphate <=> Acid + D-Hexose phosphate (rxn06504, EC 2.7.1.61)
- D-Hexose + Acyl phosphate <=> Carboxylic acid + D-Hexose phosphate (rxn11576, EC 2.7.1.61)
- D-Hexose + Phosphoramidate => NH3 + alpha-D-Hexose 1-phosphate (rxn14306)
- D-Hexose + NAD-P-OR-NOP <=> H+ + D-Aldonolactones + NADH-P-OR-NOP (rxn41087, EC 1.1.1.359)
- D-Hexose + Acceptor <=> 3-Dehydropyranoses + Donor-H2 (rxn41150, EC 1.1.99.29)
- D-Hexose + Acceptor <=> 2-Dehydropyranoses + Donor-H2 (rxn43257)
- NAD + D-Hexose <=> NADH + H+ + D-Aldonolactones (rxn44335, EC 1.1.1.121)
- D-Hexose + Acceptor <=> 23-Didehydropyranoses + Donor-H2 (rxn47646)